Organism: Streptococcus pneumoniae serotype 19F (strain G54)

Sub-pathway: NAD(+) from deamido-NAD(+) (ammonia route)
Step 1 of 1: NH(3)-dependent NAD(+) synthetase, gene nadE (SPG_1360), UniProt B5E5S7, EC 6.3.1.5
  deamido-NAD(+) + NH4(+) + ATP = AMP + diphosphate + NAD(+) + H(+) [RHEA:21188]
  Function: Catalyzes the ATP-dependent amidation of deamido-NAD to form NAD. Uses ammonia as a nitrogen source.
  Evidence for the pathway: by sequence model

Pathway: NAD(+) biosynthesis (cofactor biosynthesis) in Streptococcus pneumoniae serotype 19F (strain G54).
